Cell Envelope Biosynthesis in Escherichia coli O26:H11 str. 11368
Subsystem of iECO26_1355, a genome-scale metabolic model of Escherichia coli O26:H11 str. 11368. It holds 134 reactions and 53 genes.

1. 3-oxoacyl-[acyl-carrier-protein] reductase (n-C4:0), EC 1.1.1.100
   Acetoacetyl-ACP + H+ + NADPH <-> (3R)-3-Hydroxyacyl-[acyl-carrier protein] + NADP+  (cytosol)
   Genes: fabG [ECO26_1426]

2. 3-hydroxyacyl-[acyl-carrier-protein] dehydratase (n-C4:0), EC 4.2.1.58
   (3R)-3-Hydroxyacyl-[acyl-carrier protein] -> But-2-enoyl-[acyl-carrier protein] + H2O  (cytosol)
   Genes: fabA [ECO26_1081] or fabZ [ECO26_0182]

3. Enoyl-[acyl-carrier-protein] reductase (NADH) (n-C4:0), EC 2.3.1.-
   But-2-enoyl-[acyl-carrier protein] + H+ + NADH -> Butyryl-ACP (n-C4:0ACP) + NAD+  (cytosol)
   Genes: fabI [ECO26_1855]

4. 3-oxoacyl-[acyl-carrier-protein] synthase (n-C6:0), EC 2.3.1.86
   Butyryl-ACP (n-C4:0ACP) + H+ + Malonyl-[acyl-carrier protein] -> 3-Oxohexanoyl-[acyl-carrier protein] + Acyl carrier protein + CO2  (cytosol)
   Genes: fabF [ECO26_1428] or fabB [ECO26_3311]

5. 3-oxoacyl-[acyl-carrier-protein] reductase (n-C6:0), EC 2.3.1.86, 2.3.1.-, 2.3.1.85, 1.1.1.100
   3-Oxohexanoyl-[acyl-carrier protein] + H+ + NADPH <-> (R)-3-Hydroxyhexanoyl-[acyl-carrier protein] + NADP+  (cytosol)
   Genes: fabG [ECO26_1426]

6. 3-hydroxyacyl-[acyl-carrier-protein] dehydratase (n-C6:0), EC 2.3.1.85, 4.2.1.58, 2.3.1.86, 4.2.1.59, 2.3.1.-
   (R)-3-Hydroxyhexanoyl-[acyl-carrier protein] -> H2O + Trans-Hex-2-enoyl-[acyl-carrier protein]  (cytosol)
   Genes: fabA [ECO26_1081] or fabZ [ECO26_0182]

7. Enoyl-[acyl-carrier-protein] reductase (NADH) (n-C6:0), EC 2.3.1.-
   H+ + NADH + Trans-Hex-2-enoyl-[acyl-carrier protein] -> Hexanoyl-ACP (n-C6:0ACP) + NAD+  (cytosol)
   Genes: fabI [ECO26_1855]

8. 3-oxoacyl-[acyl-carrier-protein] synthase (n-C8:0), EC 2.3.1.86
   H+ + Hexanoyl-ACP (n-C6:0ACP) + Malonyl-[acyl-carrier protein] -> 3-Oxooctanoyl-[acyl-carrier protein] + Acyl carrier protein + CO2  (cytosol)
   Genes: fabB [ECO26_3311] or fabF [ECO26_1428]

9. 3-oxoacyl-[acyl-carrier-protein] reductase (n-C8:0), EC 2.3.1.86, 2.3.1.-, 2.3.1.85, 1.1.1.100
   3-Oxooctanoyl-[acyl-carrier protein] + H+ + NADPH <-> (R)-3-Hydroxyoctanoyl-[acyl-carrier protein] + NADP+  (cytosol)
   Genes: fabG [ECO26_1426]

10. 3-hydroxyacyl-[acyl-carrier-protein] dehydratase (n-C8:0), EC 2.3.1.85, 4.2.1.58, 2.3.1.86, 4.2.1.61, 4.2.1.59, 2.3.1.-
   (R)-3-Hydroxyoctanoyl-[acyl-carrier protein] -> H2O + Trans-Oct-2-enoyl-[acyl-carrier protein]  (cytosol)
   Genes: fabA [ECO26_1081] or fabZ [ECO26_0182]

11. Enoyl-[acyl-carrier-protein] reductase (NADH) (n-C8:0), EC 2.3.1.-
   H+ + NADH + Trans-Oct-2-enoyl-[acyl-carrier protein] -> NAD+ + Octanoyl-ACP (n-C8:0ACP)  (cytosol)
   Genes: fabI [ECO26_1855]

12. 3-oxoacyl-[acyl-carrier-protein] synthase (n-C10:0), EC 2.3.1.86
   H+ + Malonyl-[acyl-carrier protein] + Octanoyl-ACP (n-C8:0ACP) -> 3-Oxodecanoyl-[acyl-carrier protein] + Acyl carrier protein + CO2  (cytosol)
   Genes: fabB [ECO26_3311] or fabF [ECO26_1428]

13. 3-oxoacyl-[acyl-carrier-protein] reductase (n-C10:0), EC 2.3.1.86, 2.3.1.-, 2.3.1.85, 1.1.1.100
   3-Oxodecanoyl-[acyl-carrier protein] + H+ + NADPH <-> (R)-3-Hydroxydecanoyl-[acyl-carrier protein] + NADP+  (cytosol)
   Genes: fabG [ECO26_1426]

14. 3-hydroxyacyl-[acyl-carrier-protein] dehydratase (n-C10:0), EC 2.3.1.85, 4.2.1.58, 4.2.1.60, 2.3.1.86, 4.2.1.61, 4.2.1.59, 2.3.1.-
   (R)-3-Hydroxydecanoyl-[acyl-carrier protein] -> H2O + Trans-Dec-2-enoyl-[acyl-carrier protein]  (cytosol)
   Genes: fabA [ECO26_1081] or fabZ [ECO26_0182]

15. Enoyl-[acyl-carrier-protein] reductase (NADH) (n-C10:0), EC 2.3.1.-
   H+ + NADH + Trans-Dec-2-enoyl-[acyl-carrier protein] -> Decanoyl-ACP (n-C10:0ACP) + NAD+  (cytosol)
   Genes: fabI [ECO26_1855]

16. 3-oxoacyl-[acyl-carrier-protein] synthase (n-C12:0), EC 2.3.1.86
   Decanoyl-ACP (n-C10:0ACP) + H+ + Malonyl-[acyl-carrier protein] -> 3-Oxododecanoyl-[acyl-carrier protein] + Acyl carrier protein + CO2  (cytosol)
   Genes: fabF [ECO26_1428] or fabB [ECO26_3311]

17. 3-oxoacyl-[acyl-carrier-protein] reductase (n-C12:0), EC 2.3.1.86, 2.3.1.-, 2.3.1.85, 1.1.1.100
   3-Oxododecanoyl-[acyl-carrier protein] + H+ + NADPH <-> (R)-3-Hydroxydodecanoyl-[acyl-carrier protein] + NADP+  (cytosol)
   Genes: fabG [ECO26_1426]

18. 3-hydroxyacyl-[acyl-carrier-protein] dehydratase (n-C12:0), EC 2.3.1.85, 4.2.1.58, 4.2.1.60, 2.3.1.86, 4.2.1.61, 4.2.1.59, 2.3.1.-
   (R)-3-Hydroxydodecanoyl-[acyl-carrier protein] -> H2O + Trans-Dodec-2-enoyl-[acyl-carrier protein]  (cytosol)
   Genes: fabZ [ECO26_0182] or fabA [ECO26_1081]

19. Enoyl-[acyl-carrier-protein] reductase (NADH) (n-C12:0), EC 2.3.1.-
   H+ + NADH + Trans-Dodec-2-enoyl-[acyl-carrier protein] -> Dodecanoyl-ACP (n-C12:0ACP) + NAD+  (cytosol)
   Genes: fabI [ECO26_1855]

20. 3-oxoacyl-[acyl-carrier-protein] synthase (n-C14:0), EC 2.3.1.86
   Dodecanoyl-ACP (n-C12:0ACP) + H+ + Malonyl-[acyl-carrier protein] -> 3-Oxotetradecanoyl-[acyl-carrier protein] + Acyl carrier protein + CO2  (cytosol)
   Genes: fabB [ECO26_3311] or fabF [ECO26_1428]

21. 3-oxoacyl-[acyl-carrier-protein] reductase (n-C14:0), EC 2.3.1.86, 2.3.1.-, 2.3.1.85, 1.1.1.100
   3-Oxotetradecanoyl-[acyl-carrier protein] + H+ + NADPH <-> (R)-3-Hydroxytetradecanoyl-[acyl-carrier protein] + NADP+  (cytosol)
   Genes: fabG [ECO26_1426]

22. 3-hydroxyacyl-[acyl-carrier-protein] dehydratase (n-C14:0), EC 2.3.1.85, 2.3.1.86, 4.2.1.61, 4.2.1.59, 2.3.1.-
   (R)-3-Hydroxytetradecanoyl-[acyl-carrier protein] -> H2O + Trans-Tetradec-2-enoyl-[acyl-carrier protein]  (cytosol)
   Genes: fabA [ECO26_1081] or fabZ [ECO26_0182]

23. Enoyl-[acyl-carrier-protein] reductase (NADH) (n-C14:0), EC 2.3.1.-
   H+ + NADH + Trans-Tetradec-2-enoyl-[acyl-carrier protein] -> Myristoyl-ACP (n-C14:0ACP) + NAD+  (cytosol)
   Genes: fabI [ECO26_1855]

24. 3-oxoacyl-[acyl-carrier-protein] synthase (n-C16:0), EC 2.3.1.86
   H+ + Malonyl-[acyl-carrier protein] + Myristoyl-ACP (n-C14:0ACP) -> 3-Oxohexadecanoyl-[acyl-carrier protein] + Acyl carrier protein + CO2  (cytosol)
   Genes: fabB [ECO26_3311] or fabF [ECO26_1428]

25. 3-oxoacyl-[acyl-carrier-protein] reductase (n-C16:0), EC 2.3.1.86, 2.3.1.-, 2.3.1.85, 1.1.1.100
   3-Oxohexadecanoyl-[acyl-carrier protein] + H+ + NADPH <-> R-3-hydroxypalmitoyl-[acyl-carrier protein] + NADP+  (cytosol)
   Genes: fabG [ECO26_1426]

26. 3-hydroxyacyl-[acyl-carrier-protein] dehydratase (n-C16:0), EC 2.3.1.85, 2.3.1.86, 4.2.1.61, 4.2.1.59, 2.3.1.-
   R-3-hydroxypalmitoyl-[acyl-carrier protein] -> H2O + Trans-Hexadec-2-enoyl-[acyl-carrier protein]  (cytosol)
   Genes: fabA [ECO26_1081] or fabZ [ECO26_0182]

27. Enoyl-[acyl-carrier-protein] reductase (NADH) (n-C16:0), EC 1.3.1.9
   H+ + NADH + Trans-Hexadec-2-enoyl-[acyl-carrier protein] -> NAD+ + Palmitoyl-ACP (n-C16:0ACP)  (cytosol)
   Genes: fabI [ECO26_1855]

28. 3-oxoacyl-[acyl-carrier-protein] synthase (n-C18:0), EC 2.3.1.41
   H+ + Malonyl-[acyl-carrier protein] + Palmitoyl-ACP (n-C16:0ACP) -> 3-Oxooctadecanoyl-[acyl-carrier protein] + Acyl carrier protein + CO2  (cytosol)
   Genes: fabF [ECO26_1428] or fabB [ECO26_3311]

29. 3-oxoacyl-[acyl-carrier-protein] reductase (n-C18:0), EC 1.1.1.100
   3-Oxooctadecanoyl-[acyl-carrier protein] + H+ + NADPH <-> (R)-3-Hydroxyoctadecanoyl-[acyl-carrier protein] + NADP+  (cytosol)
   Genes: fabG [ECO26_1426]

30. 3-hydroxyacyl-[acyl-carrier-protein] dehydratase (n-C18:0), EC 4.2.1.61, 4.2.1.-, 2.3.1.-
   (R)-3-Hydroxyoctadecanoyl-[acyl-carrier protein] -> H2O + Trans-octadec-2-enoyl-[acyl-carrier protein]  (cytosol)
   Genes: fabA [ECO26_1081] or fabZ [ECO26_0182]

31. Enoyl-[acyl-carrier-protein] reductase (NADH) (n-C18:0), EC 1.3.1.9
   H+ + NADH + Trans-octadec-2-enoyl-[acyl-carrier protein] -> NAD+ + Octadecanoyl-ACP (n-C18:0ACP)  (cytosol)
   Genes: fabI [ECO26_1855]

32. Enoyl-[acyl-carrier-protein] reductase (NADPH) (n-C18:0), EC 1.3.1.10
   H+ + NADPH + Trans-octadec-2-enoyl-[acyl-carrier protein] -> NADP+ + Octadecanoyl-ACP (n-C18:0ACP)  (cytosol)
   Genes: fabI [ECO26_1855]

33. Acyl-[acyl-carrier-protein] synthetase  (n-C18:0), EC 6.2.1.20
   Acyl carrier protein + ATP + Octadecanoate (n-C18:0) -> AMP + Octadecanoyl-ACP (n-C18:0ACP) + Diphosphate  (cytosol)
   Genes: aas [ECO26_3909] and acpP [ECO26_1427]

34. Acyl-[acyl-carrier-protein] synthetase  (n-C12:0), EC 6.2.1.
   Acyl carrier protein + ATP + Dodecanoate (n-C12:0) -> AMP + Dodecanoyl-ACP (n-C12:0ACP) + Diphosphate  (cytosol)
   Genes: aas [ECO26_3909] and acpP [ECO26_1427]

35. Fatty-acyl-ACP hydrolase, EC 3.1.2.21
   Dodecanoyl-ACP (n-C12:0ACP) + H2O -> Acyl carrier protein + Dodecanoate (n-C12:0) + H+  (cytosol)
   Genes: yajB [ECO26_0436]

36. Acyl-[acyl-carrier-protein] synthetase  (n-C10:0), EC 6.2.1.20
   Acyl carrier protein + ATP + Decanoate (n-C10:0) -> AMP + Decanoyl-ACP (n-C10:0ACP) + Diphosphate  (cytosol)
   Genes: aas [ECO26_3909] and acpP [ECO26_1427]

37. Fatty-acyl-ACP hydrolase, EC 3.1.2.21
   Decanoyl-ACP (n-C10:0ACP) + H2O -> Acyl carrier protein + Decanoate (n-C10:0) + H+  (cytosol)
   Genes: yajB [ECO26_0436]

38. Acyl-[acyl-carrier-protein] synthetase  (n-C8:0), EC 6.2.1.
   Acyl carrier protein + ATP + Octanoate (n-C8:0) -> AMP + Octanoyl-ACP (n-C8:0ACP) + Diphosphate  (cytosol)
   Genes: aas [ECO26_3909] and acpP [ECO26_1427]

39. Fatty-acyl-ACP hydrolase, EC 3.1.2.21
   H2O + Octanoyl-ACP (n-C8:0ACP) -> Acyl carrier protein + H+ + Octanoate (n-C8:0)  (cytosol)
   Genes: yajB [ECO26_0436]

40. Acyl-[acyl-carrier-protein] synthetase (n-C14:0), EC 6.2.1.20
   Acyl carrier protein + ATP + Tetradecanoate (n-C14:0) -> AMP + Myristoyl-ACP (n-C14:0ACP) + Diphosphate  (cytosol)
   Genes: aas [ECO26_3909] and acpP [ECO26_1427]

41. Fatty-acyl-ACP hydrolase, EC 3.1.2.14
   H2O + Myristoyl-ACP (n-C14:0ACP) -> Acyl carrier protein + H+ + Tetradecanoate (n-C14:0)  (cytosol)
   Genes: yajB [ECO26_0436]

42. Acyl-[acyl-carrier-protein] synthetase  (n-C14:1), EC 6.2.1.20
   Acyl carrier protein + ATP + Tetradecenoate (n-C14:1) -> AMP + Diphosphate + Cis-tetradec-7-enoyl-[acyl-carrier protein] (n-C14:1)  (cytosol)
   Genes: aas [ECO26_3909] and acpP [ECO26_1427]

43. 3-oxoacyl-[acyl-carrier-protein] synthase (n-C16:1), EC 2.3.1.41
   H+ + Malonyl-[acyl-carrier protein] + Cis-tetradec-7-enoyl-[acyl-carrier protein] (n-C14:1) -> 3-oxo-cis-palm-9-eoyl-[acyl-carrier protein] + Acyl carrier protein + CO2  (cytosol)
   Genes: fabB [ECO26_3311]

44. 3-oxoacyl-[acyl-carrier-protein] reductase (n-C16:1), EC 1.1.1.100
   3-oxo-cis-palm-9-eoyl-[acyl-carrier protein] + H+ + NADPH -> (R)-3-hydroxy-cis-palm-9-eoyl-[acyl-carrier protein] + NADP+  (cytosol)
   Genes: fabG [ECO26_1426]

45. 3-hydroxyacyl-[acyl-carrier-protein] dehydratase (n-C16:1), EC 4.2.1.61
   (R)-3-hydroxy-cis-palm-9-eoyl-[acyl-carrier protein] -> H2O + Trans-3-cis-9-palmitoleoyl-[acyl-carrier protein]  (cytosol)
   Genes: fabZ [ECO26_0182] or fabA [ECO26_1081]

46. Enoyl-[acyl-carrier-protein] reductase (NADH) (n-C16:1), EC 1.3.1.9
   H+ + NADH + Trans-3-cis-9-palmitoleoyl-[acyl-carrier protein] -> Cis-hexadec-9-enoyl-[acyl-carrier protein] (n-C16:1) + NAD+  (cytosol)
   Genes: fabI [ECO26_1855]

47. 3-oxoacyl-[acyl-carrier-protein] synthase (n-C18:1), EC 2.3.1.179
   H+ + Cis-hexadec-9-enoyl-[acyl-carrier protein] (n-C16:1) + Malonyl-[acyl-carrier protein] -> 3-oxo-cis-vacc-11-enoyl-[acyl-carrier protein] + Acyl carrier protein + CO2  (cytosol)
   Genes: fabF [ECO26_1428]

48. 3-oxoacyl-[acyl-carrier-protein] reductase (n-C18:1), EC 1.1.1.100
   3-oxo-cis-vacc-11-enoyl-[acyl-carrier protein] + H+ + NADPH -> (R)-3-hydroxy-cis-vacc-11-enoyl-[acyl-carrier protein] + NADP+  (cytosol)
   Genes: fabG [ECO26_1426]

49. 3-hydroxyacyl-[acyl-carrier-protein] dehydratase (n-C18:1), EC 4.2.1.61
   (R)-3-hydroxy-cis-vacc-11-enoyl-[acyl-carrier protein] -> H2O + Trans-3-cis-11-vacceoyl-[acyl-carrier protein]  (cytosol)
   Genes: fabA [ECO26_1081] or fabZ [ECO26_0182]

50. Enoyl-[acyl-carrier-protein] reductase (NADH) (n-C18:1), EC 1.3.1.9
   H+ + NADH + Trans-3-cis-11-vacceoyl-[acyl-carrier protein] -> NAD+ + Cis-octadec-11-enoyl-[acyl-carrier protein] (n-C18:1)  (cytosol)
   Genes: fabI [ECO26_1855]

51. Enoyl-[acyl-carrier-protein] reductase (NADPH) (n-C18:1), EC 1.3.1.10
   H+ + NADPH + Trans-3-cis-11-vacceoyl-[acyl-carrier protein] -> NADP+ + Cis-octadec-11-enoyl-[acyl-carrier protein] (n-C18:1)  (cytosol)
   Genes: fabI [ECO26_1855]

52. Acyl-[acyl-carrier-protein] synthetase  (n-C16:0), EC 6.2.1.20
   Acyl carrier protein + ATP + Hexadecanoate (n-C16:0) -> AMP + Palmitoyl-ACP (n-C16:0ACP) + Diphosphate  (cytosol)
   Genes: aas [ECO26_3909] and acpP [ECO26_1427]

53. Fatty-acyl-ACP hydrolase, EC 3.1.2.14
   H2O + Palmitoyl-ACP (n-C16:0ACP) -> Acyl carrier protein + H+ + Hexadecanoate (n-C16:0)  (cytosol)
   Genes: yajB [ECO26_0436]

54. Acyl-[acyl-carrier-protein] synthetase  (n-C16:1)
   Acyl carrier protein + ATP + Hexadecenoate (n-C16:1) -> AMP + Cis-hexadec-9-enoyl-[acyl-carrier protein] (n-C16:1) + Diphosphate  (cytosol)
   Genes: aas [ECO26_3909] and acpP [ECO26_1427]

55. Fatty-acyl-ACP hydrolase, EC 3.1.2.14
   H2O + Cis-hexadec-9-enoyl-[acyl-carrier protein] (n-C16:1) -> Acyl carrier protein + H+ + Hexadecenoate (n-C16:1)  (cytosol)
   Genes: yajB [ECO26_0436]

56. Acyl-[acyl-carrier-protein] synthetase  (n-C18:1)
   Acyl carrier protein + ATP + Octadecenoate (n-C18:1) -> AMP + Cis-octadec-11-enoyl-[acyl-carrier protein] (n-C18:1) + Diphosphate  (cytosol)
   Genes: aas [ECO26_3909] and acpP [ECO26_1427]

57. Enoyl-[acyl-carrier-protein] reductase (NADPH) (n-C16:1), EC 1.3.1.10
   H+ + NADPH + Trans-3-cis-9-palmitoleoyl-[acyl-carrier protein] -> Cis-hexadec-9-enoyl-[acyl-carrier protein] (n-C16:1) + NADP+  (cytosol)
   Genes: fabI [ECO26_1855]

58. Fatty-acyl-ACP hydrolase, EC 3.1.2.14
   H2O + Cis-tetradec-7-enoyl-[acyl-carrier protein] (n-C14:1) -> Acyl carrier protein + H+ + Tetradecenoate (n-C14:1)  (cytosol)
   Genes: yajB [ECO26_0436]

59. Enoyl-[acyl-carrier-protein] reductase (NADPH) (n-C16:0), EC 1.3.1.10
   H+ + NADPH + Trans-Hexadec-2-enoyl-[acyl-carrier protein] -> NADP+ + Palmitoyl-ACP (n-C16:0ACP)  (cytosol)
   Genes: fabI [ECO26_1855]

60. Enoyl-[acyl-carrier-protein] reductase (NADPH) (n-C14:0), EC 2.3.1.86
   H+ + NADPH + Trans-Tetradec-2-enoyl-[acyl-carrier protein] -> Myristoyl-ACP (n-C14:0ACP) + NADP+  (cytosol)
   Genes: fabI [ECO26_1855]

61. Enoyl-[acyl-carrier-protein] reductase (NADPH) (n-C12:0), EC 2.3.1.86
   H+ + NADPH + Trans-Dodec-2-enoyl-[acyl-carrier protein] -> Dodecanoyl-ACP (n-C12:0ACP) + NADP+  (cytosol)
   Genes: fabI [ECO26_1855]

62. Enoyl-[acyl-carrier-protein] reductase (NADPH) (n-C10:0), EC 2.3.1.86
   H+ + NADPH + Trans-Dec-2-enoyl-[acyl-carrier protein] -> Decanoyl-ACP (n-C10:0ACP) + NADP+  (cytosol)
   Genes: fabI [ECO26_1855]

63. Trans-2-decenoyl-ACP isomerase
   Trans-Dec-2-enoyl-[acyl-carrier protein] <-> Cis-dec-3-enoyl-[acyl-carrier protein] (n-C10:1)  (cytosol)
   Genes: fabA [ECO26_1081]

64. 3-oxoacyl-[acyl-carrier-protein] synthase (n-C12:1), EC 2.3.1.41
   Cis-dec-3-enoyl-[acyl-carrier protein] (n-C10:1) + H+ + Malonyl-[acyl-carrier protein] -> 3-oxo-cis-dodec-5-enoyl-[acyl-carrier protein] + Acyl carrier protein + CO2  (cytosol)
   Genes: fabB [ECO26_3311]

65. 3-oxoacyl-[acyl-carrier-protein] reductase (n-C12:1), EC 1.1.1.100
   3-oxo-cis-dodec-5-enoyl-[acyl-carrier protein] + H+ + NADPH -> (R)-3-hydroxy-cis-dodec-5-enoyl-[acyl-carrier protein] + NADP+  (cytosol)
   Genes: fabG [ECO26_1426]

66. 3-hydroxyacyl-[acyl-carrier-protein] dehydratase (n-C12:1), EC 4.2.1.61
   (R)-3-hydroxy-cis-dodec-5-enoyl-[acyl-carrier protein] -> H2O + Trans-3-cis-5-dodecenoyl-[acyl-carrier protein]  (cytosol)
   Genes: fabZ [ECO26_0182] or fabA [ECO26_1081]

67. Enoyl-[acyl-carrier-protein] reductase (NADH) (n-C12:1), EC 1.3.1.9
   H+ + NADH + Trans-3-cis-5-dodecenoyl-[acyl-carrier protein] -> Cis-dodec-5-enoyl-[acyl-carrier protein] (n-C12:1) + NAD+  (cytosol)
   Genes: fabI [ECO26_1855]

68. 3-oxoacyl-[acyl-carrier-protein] synthase (n-C14:1), EC 2.3.1.41
   Cis-dodec-5-enoyl-[acyl-carrier protein] (n-C12:1) + H+ + Malonyl-[acyl-carrier protein] -> 3-oxo-cis-myristol-7-eoyl-[acyl-carrier protein] + Acyl carrier protein + CO2  (cytosol)
   Genes: fabB [ECO26_3311]

69. 3-oxoacyl-[acyl-carrier-protein] reductase (n-C14:1), EC 1.1.1.100
   3-oxo-cis-myristol-7-eoyl-[acyl-carrier protein] + H+ + NADPH -> (R)-3-hydroxy-cis-myristol-7-eoyl-[acyl-carrier protein] + NADP+  (cytosol)
   Genes: fabG [ECO26_1426]

70. 3-hydroxyacyl-[acyl-carrier-protein] dehydratase (n-C14:1), EC 4.2.1.61
   (R)-3-hydroxy-cis-myristol-7-eoyl-[acyl-carrier protein] -> H2O + Trans-3-cis-7-myristoleoyl-[acyl-carrier protein]  (cytosol)
   Genes: fabA [ECO26_1081] or fabZ [ECO26_0182]

71. Enoyl-[acyl-carrier-protein] reductase (NADH) (n-C14:1), EC 1.3.1.9
   H+ + NADH + Trans-3-cis-7-myristoleoyl-[acyl-carrier protein] -> NAD+ + Cis-tetradec-7-enoyl-[acyl-carrier protein] (n-C14:1)  (cytosol)
   Genes: fabI [ECO26_1855]

72. Enoyl-[acyl-carrier-protein] reductase (NADPH) (n-C14:1), EC 1.3.1.10
   H+ + NADPH + Trans-3-cis-7-myristoleoyl-[acyl-carrier protein] -> NADP+ + Cis-tetradec-7-enoyl-[acyl-carrier protein] (n-C14:1)  (cytosol)
   Genes: fabI [ECO26_1855]

73. Enoyl-[acyl-carrier-protein] reductase (NADPH) (n-C12:1), EC 1.3.1.10
   H+ + NADPH + Trans-3-cis-5-dodecenoyl-[acyl-carrier protein] -> Cis-dodec-5-enoyl-[acyl-carrier protein] (n-C12:1) + NADP+  (cytosol)
   Genes: fabI [ECO26_1855]

74. Enoyl-[acyl-carrier-protein] reductase (NADPH) (n-C8:0), EC 2.3.1.86
   H+ + NADPH + Trans-Oct-2-enoyl-[acyl-carrier protein] -> NADP+ + Octanoyl-ACP (n-C8:0ACP)  (cytosol)
   Genes: fabI [ECO26_1855]

75. Enoyl-[acyl-carrier-protein] reductase (NADPH) (n-C6:0), EC 2.3.1.86
   H+ + NADPH + Trans-Hex-2-enoyl-[acyl-carrier protein] -> Hexanoyl-ACP (n-C6:0ACP) + NADP+  (cytosol)
   Genes: fabI [ECO26_1855]

76. Enoyl-[acyl-carrier-protein] reductase (NADPH) (n-C4:0), EC 2.3.1.86
   But-2-enoyl-[acyl-carrier protein] + H+ + NADPH -> Butyryl-ACP (n-C4:0ACP) + NADP+  (cytosol)
   Genes: fabI [ECO26_1855]

77. D-alanine-D-alanine ligase (reversible), EC 6.3.2.4
   2 D-Alanine + ATP <-> ADP + D-Alanyl-D-alanine + H+ + Phosphate  (cytosol)
   Genes: ddlA [ECO26_0414] or ddlB [ECO26_0095]

78. UDP-N-acetylmuramoyl-L-alanyl-D-glutamyl-meso-2,6-diaminopimeloyl-D-alanyl-D-alanine synthetase, EC 6.3.2.10
   D-Alanyl-D-alanine + ATP + UDP-N-acetylmuramoyl-L-alanyl-D-gamma-glutamyl-meso-2,6-diaminopimelate -> ADP + H+ + Phosphate + UDP-N-acetylmuramoyl-L-alanyl-D-glutamyl-meso-2,6-diaminopimeloyl-D-alanyl-D-alanine  (cytosol)
   Genes: murF [ECO26_0089]

79. Phospho-N-acetylmuramoyl-pentapeptide-transferase (meso-2,6-diaminopimelate), EC 2.7.8.13
   Undecaprenyl phosphate + UDP-N-acetylmuramoyl-L-alanyl-D-glutamyl-meso-2,6-diaminopimeloyl-D-alanyl-D-alanine -> Undecaprenyl-diphospho-N-acetylmuramoyl-L-alanyl-D-glutamyl-meso-2,6-diaminopimeloyl-D-alanyl-D-alanine + UMP  (cytosol)
   Genes: mraY [ECO26_0090]

80. UDP-N-acetylglucosamine-N-acetylmuramyl-(pentapeptide)pyrophosphoryl-undecaprenol N-acetylglucosamine transferase, EC 2.4.1.227
   UDP-N-acetyl-D-glucosamine + Undecaprenyl-diphospho-N-acetylmuramoyl-L-alanyl-D-glutamyl-meso-2,6-diaminopimeloyl-D-alanyl-D-alanine -> H+ + Undecaprenyl-diphospho-N-acetylmuramoyl-(N-acetylglucosamine)-L-ala-D-glu-meso-2,6-diaminopimeloyl-D-ala-D-ala + UDP  (cytosol)
   Genes: murG [ECO26_0093]

81. Ethanolamine ammonia-lyase, EC 4.3.1.7
   Ethanolamine -> Acetaldehyde + Ammonium  (cytosol)
   Genes: eutC [ECO26_3492] and eutB [ECO26_3493]

82. Fatty-acid-CoA ligase (decanoate transport via vectoral Co-A coupling)
   ATP [cytosol] + CoA [cytosol] + Decanoate (n-C10:0) [periplasm] + H+ [periplasm] -> AMP [cytosol] + Decanoyl-CoA (n-C10:0CoA) [cytosol] + H+ [cytosol] + Diphosphate [cytosol]
   Genes: fadD [ECO26_2574] or ydiD [ECO26_2430]

83. Fatty-acid-CoA thioesterase (decanoate), EC 3.1.2.2
   Decanoyl-CoA (n-C10:0CoA) + H2O -> CoA + Decanoate (n-C10:0) + H+  (cytosol)
   Genes: tesB [ECO26_0487]

84. Fatty-acid-CoA ligase (dodecanoate transport via vectoral Co-A coupling)
   ATP [cytosol] + CoA [cytosol] + Dodecanoate (n-C12:0) [periplasm] + H+ [periplasm] -> AMP [cytosol] + Dodecanoyl-CoA (n-C12:0CoA) [cytosol] + H+ [cytosol] + Diphosphate [cytosol]
   Genes: ydiD [ECO26_2430] or fadD [ECO26_2574]

85. Fatty-acid-CoA thioesterase (dodecanoate), EC 3.1.2.2
   Dodecanoyl-CoA (n-C12:0CoA) + H2O -> CoA + Dodecanoate (n-C12:0) + H+  (cytosol)
   Genes: tesB [ECO26_0487]

86. Fatty-acid-CoA ligase (tetradecanoate transport via vectoral Co-A coupling)
   ATP [cytosol] + CoA [cytosol] + H+ [periplasm] + Tetradecanoate (n-C14:0) [periplasm] -> AMP [cytosol] + H+ [cytosol] + Diphosphate [cytosol] + Tetradecanoyl-CoA (n-C14:0CoA) [cytosol]
   Genes: ydiD [ECO26_2430] or fadD [ECO26_2574]

87. Fatty-acid-CoA thioesterase (tetradecanoate), EC 3.1.2.2
   H2O + Tetradecanoyl-CoA (n-C14:0CoA) -> CoA + H+ + Tetradecanoate (n-C14:0)  (cytosol)
   Genes: tesB [ECO26_0487]

88. Fatty-acid-CoA ligase (tetradecenoate transport via vectoral Co-A coupling)
   ATP [cytosol] + CoA [cytosol] + H+ [periplasm] + Tetradecenoate (n-C14:1) [periplasm] -> AMP [cytosol] + H+ [cytosol] + Diphosphate [cytosol] + Tetradecenoyl-CoA (n-C14:1CoA) [cytosol]
   Genes: ydiD [ECO26_2430] or fadD [ECO26_2574]

89. Fatty-acid-CoA thioesterase (tetradecenoate)
   H2O + Tetradecenoyl-CoA (n-C14:1CoA) -> CoA + H+ + Tetradecenoate (n-C14:1)  (cytosol)
   Genes: tesB [ECO26_0487]

90. Fatty-acid-CoA ligase (hexadecanoate transport via vectoral Co-A coupling)
   ATP [cytosol] + CoA [cytosol] + H+ [periplasm] + Hexadecanoate (n-C16:0) [periplasm] -> AMP [cytosol] + H+ [cytosol] + Palmitoyl-CoA (n-C16:0CoA) [cytosol] + Diphosphate [cytosol]
   Genes: ydiD [ECO26_2430] or fadD [ECO26_2574]

91. Fatty-acid-CoA thioesterase (hexadecanoate), EC 3.1.2.22, 3.1.2.2
   H2O + Palmitoyl-CoA (n-C16:0CoA) -> CoA + H+ + Hexadecanoate (n-C16:0)  (cytosol)
   Genes: tesB [ECO26_0487]

92. Fatty-acid-CoA ligase (hexadecenoate transport via vectoral Co-A coupling)
   ATP [cytosol] + CoA [cytosol] + H+ [periplasm] + Hexadecenoate (n-C16:1) [periplasm] -> AMP [cytosol] + H+ [cytosol] + Hexadecenoyl-CoA (n-C16:1CoA) [cytosol] + Diphosphate [cytosol]
   Genes: fadD [ECO26_2574] or ydiD [ECO26_2430]

93. Fatty-acid-CoA thioesterase (hexadecenoate)
   H2O + Hexadecenoyl-CoA (n-C16:1CoA) -> CoA + H+ + Hexadecenoate (n-C16:1)  (cytosol)
   Genes: tesB [ECO26_0487]

94. Fatty-acid-CoA ligase (octadecanoate transport via vectoral Co-A coupling)
   ATP [cytosol] + CoA [cytosol] + H+ [periplasm] + Octadecanoate (n-C18:0) [periplasm] -> AMP [cytosol] + H+ [cytosol] + Diphosphate [cytosol] + Stearoyl-CoA (n-C18:0CoA) [cytosol]
   Genes: ydiD [ECO26_2430] or fadD [ECO26_2574]

95. Fatty-acid-CoA thioesterase (octadecanoate), EC 3.1.2.2
   H2O + Stearoyl-CoA (n-C18:0CoA) -> CoA + H+ + Octadecanoate (n-C18:0)  (cytosol)
   Genes: tesB [ECO26_0487]

96. Fatty-acid-CoA ligase (octadecenoate transport via vectoral Co-A coupling)
   ATP [cytosol] + CoA [cytosol] + H+ [periplasm] + Octadecenoate (n-C18:1) [periplasm] -> AMP [cytosol] + H+ [cytosol] + Octadecenoyl-CoA (n-C18:1CoA) [cytosol] + Diphosphate [cytosol]
   Genes: fadD [ECO26_2574] or ydiD [ECO26_2430]

97. Fatty-acid-CoA thioesterase (octadecenoate)
   H2O + Octadecenoyl-CoA (n-C18:1CoA) -> CoA + H+ + Octadecenoate (n-C18:1)  (cytosol)
   Genes: tesB [ECO26_0487]

98. Fatty-acid-CoA ligase (hexanoate transport via vectoral Co-A coupling)
   ATP [cytosol] + CoA [cytosol] + H+ [periplasm] + Hexanoate (n-C6:0) [periplasm] -> AMP [cytosol] + H+ [cytosol] + Hexanoyl-CoA (n-C6:0CoA) [cytosol] + Diphosphate [cytosol]
   Genes: fadD [ECO26_2574] or ydiD [ECO26_2430]

99. Fatty-acid-CoA thioesterase (hexanoate)
   H2O + Hexanoyl-CoA (n-C6:0CoA) -> CoA + H+ + Hexanoate (n-C6:0)  (cytosol)
   Genes: tesB [ECO26_0487]

100. Fatty-acid-CoA ligase (octanoate transport via vectoral Co-A coupling)
   ATP [cytosol] + CoA [cytosol] + H+ [periplasm] + Octanoate (n-C8:0) [periplasm] -> AMP [cytosol] + H+ [cytosol] + Octanoyl-CoA (n-C8:0CoA) [cytosol] + Diphosphate [cytosol]
   Genes: fadD [ECO26_2574] or ydiD [ECO26_2430]

101. Fatty-acid-CoA thioesterase (octanoate)
   H2O + Octanoyl-CoA (n-C8:0CoA) -> CoA + H+ + Octanoate (n-C8:0)  (cytosol)
   Genes: tesB [ECO26_0487]

102. Glucosamine-1-phosphate N-acetyltransferase, EC 2.3.1.4, 2.3.1.157
   Acetyl-CoA + D-Glucosamine 1-phosphate -> N-Acetyl-D-glucosamine 1-phosphate + CoA + H+  (cytosol)
   Genes: glmU [ECO26_4848]

103. UDP-N-acetylglucosamine diphosphorylase, EC 2.7.7.23
   N-Acetyl-D-glucosamine 1-phosphate + H+ + UTP -> Diphosphate + UDP-N-acetyl-D-glucosamine  (cytosol)
   Genes: glmU [ECO26_4848]

104. UDP-N-acetylglucosamine:undecaprenylphosphate N-acetylglucosamine -1-phosphate transferase
   UDP-N-acetyl-D-glucosamine + Undecaprenyl phosphate -> UMP + Undecaprenyl diphospho N-acetyl-glucosamine  (cytosol)
   Genes: rfe [ECO26_4802]

105. UDP-N-acetyl-D-mannosaminuronic acid transferase, EC 2.4.1.180
   UDP-N-acetyl-D-mannosaminouronate + Undecaprenyl diphospho N-acetyl-glucosamine -> H+ + UDP + Undecaprenyl-diphospho-N-acetylglucosamine-N-acetylmannosaminuronate  (cytosol)
   Genes: rffM [ECO26_4791]

106. DTDP-N-4-acetamido-4,6-dideoxy-D-galactose transferase, EC 2.4.1.325
   DTDP-4-acetamido-4,6-dideoxy-D-galactose + Undecaprenyl-diphospho-N-acetylglucosamine-N-acetylmannosaminuronate -> DTDP + H+ + Undecaprenyl-diphospho N-acetylglucosamine-N-acetylmannosaminuronate-N-acetamido-4,6-dideoxy-D-galactose  (cytosol)
   Genes: rffT [ECO26_4793]

107. UDP-N-acetylglucosamine 2-epimerase, EC 5.1.3.14
   UDP-N-acetyl-D-glucosamine <-> UDP-N-acetyl-D-mannosamine  (cytosol)
   Genes: rffE [ECO26_4800]

108. UDP-N-acetyl-D-mannosamine oxidoreductase, EC 1.1.1.336
   H2O + 2 NAD+ + UDP-N-acetyl-D-mannosamine -> 3 H+ + 2 NADH + UDP-N-acetyl-D-mannosaminouronate  (cytosol)
   Genes: rffD [ECO26_4799]

109. UDP-N-acetylglucosamine 1-carboxyvinyltransferase, EC 2.5.1.7
   Phosphoenolpyruvate + UDP-N-acetyl-D-glucosamine -> Phosphate + UDP-N-acetyl-3-O-(1-carboxyvinyl)-D-glucosamine  (cytosol)
   Genes: murA [ECO26_4293]

110. UDP-N-acetylenolpyruvoylglucosamine reductase, EC 1.3.1.98
   H+ + NADPH + UDP-N-acetyl-3-O-(1-carboxyvinyl)-D-glucosamine -> NADP+ + UDP-N-acetylmuramate  (cytosol)
   Genes: murB [ECO26_5085]

111. UDP-N-acetylmuramoyl-L-alanine synthetase, EC 6.3.2.8
   L-Alanine + ATP + UDP-N-acetylmuramate -> ADP + H+ + Phosphate + UDP-N-acetylmuramoyl-L-alanine  (cytosol)
   Genes: murC [ECO26_0094]

112. UDP-N-acetylmuramoyl-L-alanyl-D-glutamate synthetase, EC 6.3.2.9
   ATP + D-Glutamate + UDP-N-acetylmuramoyl-L-alanine -> ADP + H+ + Phosphate + UDP-N-acetylmuramoyl-L-alanyl-D-glutamate  (cytosol)
   Genes: murD [ECO26_0091]

113. UDP-N-acetylmuramoyl-L-alanyl-D-glutamyl-meso-2,6-diaminopimelate synthetase, EC 6.3.2.13
   Meso-2,6-Diaminoheptanedioate + ATP + UDP-N-acetylmuramoyl-L-alanyl-D-glutamate -> ADP + H+ + Phosphate + UDP-N-acetylmuramoyl-L-alanyl-D-gamma-glutamyl-meso-2,6-diaminopimelate  (cytosol)
   Genes: murE [ECO26_0088]

114. Glucose-1-phosphate thymidylyltransferase, EC 2.7.7.24
   DTTP + D-Glucose 1-phosphate + H+ -> DTDPglucose + Diphosphate  (cytosol)
   Genes: rmlA [ECO26_2950] or rffH [ECO26_4797]

115. DTDPglucose 4,6-dehydratase, EC 4.2.1.46
   DTDPglucose -> DTDP-4-dehydro-6-deoxy-D-glucose + H2O  (cytosol)
   Genes: rffG [ECO26_4798] or rmlB [ECO26_2952]

116. DTDP-4-amino-4,6-dideoxy-D-glucose transaminase, EC 2.6.1.59
   DTDP-4-dehydro-6-deoxy-D-glucose + L-Glutamate -> 2-Oxoglutarate + DTDP-4-amino-4,6-dideoxy-D-galactose  (cytosol)
   Genes: rffA [ECO26_4795]

117. DTDP-4-amino-4,6-dideoxy-D-glucose acetyltransferase, EC 2.3.1.210
   Acetyl-CoA + DTDP-4-amino-4,6-dideoxy-D-galactose -> CoA + DTDP-4-acetamido-4,6-dideoxy-D-galactose + H+  (cytosol)
   Genes: rffC [ECO26_4796]

118. DTDP-4-dehydrorhamnose 3,5-epimerase, EC 5.1.3.13
   DTDP-4-dehydro-6-deoxy-D-glucose -> DTDP-4-dehydro-6-deoxy-L-mannose  (cytosol)
   Genes: rmlC [ECO26_2949]

119. DTDP-4-dehydrorhamnose reductase, EC 1.1.1.133
   DTDP-4-dehydro-6-deoxy-L-mannose + H+ + NADPH -> DTDP-L-rhamnose + NADP+  (cytosol)
   Genes: rmlD [ECO26_2951]

120. UTP-glucose-1-phosphate uridylyltransferase (irreversible), EC 2.7.7.9, 2.7.7.64
   D-Glucose 1-phosphate + H+ + UTP -> Diphosphate + UDPglucose  (cytosol)
   Genes: galU [ECO26_1748]

121. UDPglucose 6-dehydrogenase, EC 1.1.1.22
   H2O + 2 NAD+ + UDPglucose -> 3 H+ + 2 NADH + UDP-D-glucuronate  (cytosol)
   Genes: ugd [ECO26_2939]

122. Glutamine-fructose-6-phosphate transaminase, EC 2.6.1.16
   D-Fructose 6-phosphate + L-Glutamine -> D-Glucosamine 6-phosphate + L-Glutamate  (cytosol)
   Genes: glmS [ECO26_4849]

123. Phosphoglucosamine mutase, EC 5.4.2.10
   D-Glucosamine 1-phosphate <-> D-Glucosamine 6-phosphate  (cytosol)
   Genes: glmM [ECO26_4280]

124. Glutamate racemase, EC 5.1.1.3
   D-Glutamate <-> L-Glutamate  (cytosol)
   Genes: murI [ECO26_5084]

125. Myo-inositol 1-phosphatase, EC 3.1.3.25
   H2O + 1D-myo-Inositol 1-phosphate -> Myo-Inositol + Phosphate  (cytosol)
   Genes: suhB [ECO26_3580]

126. Undecaprenyl-diphosphatase
   H2O + Undecaprenyl diphosphate -> H+ + Phosphate + Undecaprenyl phosphate  (cytosol)
   Genes: ybjG [ECO26_0968] or pgpB [ECO26_1844] or bacA [ECO26_4159]

127. Undecaprenyl phosphate 4-amino-4-deoxy L-arabinose synthase
   Undecaprenyl phosphate + Uridine 5''-diphospho-{beta}-4-deoxy-4-amino-L-arabinose -> Undecaprenyl phosphate-4-amino-4-deoxy-L-arabinose + UDP  (cytosol)
   Genes: arnC [ECO26_3244]

128. Undecaprenyl-diphosphatase (periplasm)
   H2O + Undecaprenyl diphosphate -> H+ + Phosphate + Undecaprenyl phosphate  (periplasm)
   Genes: pgpB [ECO26_1844] or bacA [ECO26_4159] or ybjG [ECO26_0968]

129. GDP-4-dehydro-6-deoxy-D-mannose epimerase, EC 5
   GDP-4-dehydro-6-deoxy-D-mannose -> GDP-4-oxo-L-fucose  (cytosol)
   Genes: fcl [ECO26_2963]

130. GDP-4-oxo-L-fucose reductase, EC 1.1.1.271
   GDP-4-oxo-L-fucose + H+ + NADPH -> GDP-L-fucose + NADP+  (cytosol)
   Genes: fcl [ECO26_2963]

131. GDP-mannose mannosyl hydrolase
   GDP-D-mannose + H2O -> GDP + H+ + D-Mannose  (cytosol)
   Genes: nudD [ECO26_2962]

132. GDP-mannose phyrophosphatase, EC 3.6.1.-, 3.6.1.21
   GDP-D-mannose + H2O -> GMP + 2 H+ + D-Mannose 1-phosphate  (cytosol)
   Genes: yffH [ECO26_3510]

133. Mannose-1-phosphate guanylyltransferase (GDP), EC 2.7.7.22
   GDP + H+ + D-Mannose 1-phosphate -> GDP-D-mannose + Phosphate  (cytosol)
   Genes: cpsB [ECO26_2960]

134. GDP-D-mannose dehydratase, EC 4.2.1.47
   GDP-D-mannose -> GDP-4-dehydro-6-deoxy-D-mannose + H2O  (cytosol)
   Genes: gmd [ECO26_2964]